8 reactions in ModelSEED biochemistry, ordered through shared intermediates.

1. H2O + Tributyrin => H+ + Butyrate + 1,2-dibutyrin
  RXN-12086.c, rxn20048; EC 3.1.1.3
2. H2O + Triacylglycerols <=> H+ + Carboxylates + Diacylglycerides
  hormone-sensitive lipase, rxn24526; EC 3.1.1.3, 3.1.1.79
3. H2O + Diacylglycerides <=> CPD-409 + Fatty-Acids
  RXN-1602.c, rxn23711; EC 3.1.1.-
4. CPD-409 <=> CPD-504
  RXN-1603.c, rxn23712
5. H2O + CPD-504 <=> Glycerol + Fatty-Acids
  glycerol-ester acylhydrolase, rxn17774; EC 3.1.1.23
6. H2O + glycerol tripalmitate => H+ + Palmitate + 1,2-dipalmitoylglycerol
  tween-hydrolyzing esterase, rxn37572; EC 3.1.1.3
7. H2O + Triglyceride <=> 1,2-Diacyl-sn-glycerol + Fatty-Acids
  unnamed reaction, rxn43753
8. H2O + 1,2-Diacyl-sn-glycerol <=> CPD-409 + Fatty-Acids
  unnamed reaction, rxn45336; EC 3.1.1.34

The MetaCyc pathway above is triacylglycerol degradation.
Classes: Fatty Acid and Lipid Degradation; Degradation/Utilization/Assimilation